Pathway: S-adenosylmethioninamine biosynthesis
Organism: Leptospira borgpetersenii serovar Hardjo-bovis (strain JB197)

Class: Amine and polyamine biosynthesis

Sub-pathway: S-adenosylmethioninamine from S-adenosyl-L-methionine
Step 1 of 1: S-adenosylmethionine decarboxylase proenzyme, gene speH (LBJ_4230), UniProt Q04NB1, EC 4.1.1.50
  S-adenosyl-L-methionine + H(+) = S-adenosyl 3-(methylsulfanyl)propylamine + CO2 [RHEA:15981]
  Cofactors: pyruvate
  Function: Catalyzes the decarboxylation of S-adenosylmethionine to S-adenosylmethioninamine (dcAdoMet), the propylamine donor required for the synthesis of the polyamines spermine and spermidine from the diamine putrescine.
  Evidence for the pathway: by sequence model
